One subsystem of sintGEM, a genome-scale metabolic model of Sungouiella intermedia: 1 reaction and 1 gene.

1. acid phosphatase (secreted), EC 3.1.3.2
   FMN + H2O → phosphate + riboflavin  (extracellular)
   Genes: YDL024C
   Evidence: PMID 13405892
   KEGG R00548; MetaNetX MNXR95393

Subsystem: Cell cycle - yeast